Organism: Homo sapiens

Regulation collected from pathway and interaction resources:
1. E2F4 (Transcription factor E2F4) regulates transcription of [this gene product] [HTRIdb; PMID 17531812]
2. Small molecules without a cited paper, each acts on [this gene product]: 30323, 31703 [CancerDrugsDB]

Intercellular roles and location: cell surface, plasma membrane, receptor, transmembrane, transporter

Target: SLCO6A1
Identifier: Q86UG4
Protein name: Solute carrier organic anion transporter family member 6A1